NAD(+) biosynthesis in Treponema pallidum subsp. pallidum (strain SS14)

Class: Cofactor biosynthesis

Sub-pathway: deamido-NAD(+) from nicotinate D-ribonucleotide
Step 1 of 1: Probable nicotinate-nucleotide adenylyltransferase, gene nadD (TPASS_0741), UniProt B2S3Y0, EC 2.7.7.18
  nicotinate beta-D-ribonucleotide + ATP + H(+) = deamido-NAD(+) + diphosphate [RHEA:22860]
  Function: Catalyzes the reversible adenylation of nicotinate mononucleotide (NaMN) to nicotinic acid adenine dinucleotide (NaAD).
  Evidence for the pathway: by sequence model
